EBI3 (Homo sapiens): relations recorded in Comparative Toxicogenomics Database
This database curates links between chemicals and genes. Its gene-to-gene pairs are inferred by rule, often only because both genes are linked to the same chemical, so the cited papers may not show a direct effect.

EBI3 has its expression controlled by NOG [PMID 27188386]; TGFB1 [PMID 21768398]; TLR4 [PMID 30421605].
EBI3 is affected by 5-aza-2'-deoxycytidine [PMID 16367923, 23300844]; BAY11-7085 [PMID 30421605]; N(alpha)-methyl-L-tryptophan [PMID 31054353]; S-(1,2-dichlorovinyl)-L-cysteine [PMID 35811015]; aflatoxin B1 [PMID 21641981, 22100608]; aldehyde [PMID 25014914]; all-trans-retinoic acid [PMID 33167477]; aripiprazole [PMID 31476115]; aristolochic acid A [PMID 33212167]; benzo[a]pyrene [PMID 21871943, 27901495, 32234424]; beta-naphthoflavone [PMID 32858204]; bis(2-ethylhexyl) phthalate [PMID 31163220]; bisphenol A [PMID 31601247]; butanal [PMID 26079696]; cisplatin [PMID 23300844, 27392435]; copper(II) sulfate [PMID 19549813]; dorsomorphin [PMID 27188386]; doxorubicin [PMID 29803840]; entinostat [PMID 26272509, 27188386]; ethylparaben [PMID 37690743]; hydrogen peroxide [PMID 32949572]; lipopolysaccharide [PMID 30421605, 35811015]; malathion [PMID 37047231]; nickel atom [PMID 25583101]; nickel dichloride [PMID 30421605].
EBI3 is affected by nickel sulfate [PMID 16780908, 30421605]; ozone [PMID 31476115]; panobinostat [PMID 27188386]; pentanal [PMID 26079696]; perfluorooctanoic acid [PMID 36326898]; phenylmercury acetate [PMID 27188386]; polycyclic arene [PMID 30951957]; progesterone [PMID 21768398]; propanal [PMID 26079696]; protein kinase inhibitor [PMID 28003376]; silicon dioxide [PMID 23806026, 25895662]; sodium arsenite [PMID 29301061]; tris(2-butoxyethyl) phosphate [PMID 29024780]; tris(2-chloroethyl) phosphate [PMID 29143341]; zoledronic acid [PMID 24714768].